One subsystem of OptFlux repository model iCyh755, a genome-scale metabolic model of an organism that the file does not name: 19 reactions and 23 genes.
The model file names no subsystems; reactions are grouped by the subsystem or pathway that their identifiers have in BiGG, VMH, KEGG or MetaCyc, so a group may be only a fragment of its pathway.

- L-Alanine + ATP + tRNA(Ala) → PPi + AMP + L-Alanyl-tRNA in the cytosol. L-Alanine:tRNA(Ala) ligase (AMP-forming) (EC 6.1.1.7), encoded by Cyan8802_1452.
- ATP + L-Asparagine + tRNA(Asn) → PPi + AMP + Asn-tRNA(Asn) in the cytosol. L-Asparagine:tRNA(Asn) ligase (AMP-forming) (EC 6.1.1.22), encoded by Cyan8802_2948.
- L-Glutamate + H+ + ADP + Phosphate + Asn-tRNA(Asn) ⇌ H2O + ATP + L-Glutamine + Asp-tRNA(Asn) in the cytosol. Asp-tRNA(Asn):L-glutamine amido-ligase (ADP-forming) (EC 6.3.5.6), encoded by Cyan8802_1188 and Cyan8802_2214 and Cyan8802_2615.
- L-Aspartate + ATP + tRNA(Asp) → PPi + AMP + L-Aspartyl-tRNA(Asp) in the cytosol. L-Aspartate:tRNA(Asp) ligase (AMP-forming) (EC 6.1.1.12), encoded by Cyan8802_1847.
- ATP + L-Arginine + tRNA(Arg) → PPi + AMP + L-Arginyl-tRNA in the cytosol. L-Arginine:tRNA(Arg) ligase (AMP-forming) (EC 6.1.1.19), encoded by Cyan8802_0542.
- ATP + L-Proline + tRNA(Pro) → PPi + AMP + L-Prolyl-tRNA(Pro) in the cytosol. L-Proline:tRNA(Pro) ligase (AMP-forming) (EC 6.1.1.15), encoded by Cyan8802_2560.
- ATP + L-Cysteine + tRNA(Cys) → PPi + AMP + L-Cysteinyl-tRNA(Cys) in the cytosol. L-Cysteine:tRNA(Cys) ligase (AMP-forming) (EC 6.1.1.16), encoded by Cyan8802_0471.
- ATP + L-Methionine + tRNA(Met) → PPi + AMP + L-Methionyl-tRNA in the cytosol. L-Methionine:tRNAMet ligase (AMP-forming) (EC 6.1.1.10), encoded by Cyan8802_4034.
- L-Glutamate + ATP + tRNA(Gln) → PPi + AMP + Glu-tRNA(Gln) in the cytosol. L-Glutamate:tRNA(Gln) ligase (AMP-forming) (EC 6.1.1.17), encoded by Cyan8802_2361.
- ATP + Glycine + tRNA(Gly) → PPi + AMP + Glycyl-tRNA(Gly) in the cytosol. Glycine:tRNA(Gly) ligase (AMP-forming) (EC 6.1.1.14), encoded by Cyan8802_2690 and Cyan8802_2388.
- ATP + L-Serine + tRNA(Ser) → PPi + AMP + L-Seryl-tRNA(Ser) in the cytosol. L-Serine:tRNA(Ser) ligase (AMP-forming) (EC 6.1.1.11), encoded by Cyan8802_2932.
- ATP + L-Threonine + tRNA(Thr) → PPi + AMP + L-Threonyl-tRNA(Thr) in the cytosol. L-Threonine:tRNA(Thr) ligase (AMP-forming) (EC 6.1.1.3), encoded by Cyan8802_0760.
- H+ + ATP + L-Histidine + tRNA(His) → PPi + AMP + L-Histidyl-tRNA(His) in the cytosol. L-Histidine:tRNA(His) ligase (AMP-forming) (EC 6.1.1.21), encoded by Cyan8802_1211.
- ATP + L-Tyrosine + tRNA(Tyr) → PPi + AMP + L-Tyrosyl-tRNA(Tyr) in the cytosol. L-Tyrosine:tRNA(Tyr) ligase (AMP-forming) (EC 6.1.1.1), encoded by Cyan8802_3195.
- H+ + ATP + L-Phenylalanine + tRNA(Phe) → PPi + AMP + L-Phenylalanyl-tRNA(Phe) in the cytosol. L-Phenylalanine:tRNA(Ala) ligase (AMP-forming) (EC 6.1.1.20), encoded by Cyan8802_2477 and Cyan8802_3264.
- ATP + L-Tryptophan + tRNA(Trp) → PPi + AMP + L-Tryptophanyl-tRNA(Trp) in the cytosol. L-Tryptophan -tRNA(Trp) ligase (AMP-forming) (EC 6.1.1.2), encoded by Cyan8802_2075.
- ATP + L-Isoleucine + tRNA(Ile) → PPi + AMP + L-Isoleucyl-tRNA(Ile) in the cytosol. L-Isoleucine:tRNA(Ile) ligase (AMP-forming) (EC 6.1.1.5), encoded by Cyan8802_3396.
- ATP + L-Leucine + tRNA(Leu) → PPi + AMP + L-Leucyl-tRNA in the cytosol. L-Leucine:tRNA(Leu) ligase (AMP-forming) (EC 6.1.1.4), encoded by Cyan8802_2882.
- ATP + L-Valine + tRNA(Val) → PPi + AMP + L-Valyl-tRNA(Val) in the cytosol. L-Valine:tRNAVal ligase (AMP-forming) (EC 6.1.1.9), encoded by Cyan8802_0705.

Genes: Cyan8802_1452, Cyan8802_2948, Cyan8802_1847, Cyan8802_1188, Cyan8802_2214, Cyan8802_2615, Cyan8802_0542, Cyan8802_2560, Cyan8802_0471, Cyan8802_4034, Cyan8802_2361, Cyan8802_2690, Cyan8802_2388, Cyan8802_2932, Cyan8802_0760, Cyan8802_1211, Cyan8802_3195, Cyan8802_2477, Cyan8802_3264, Cyan8802_2075, Cyan8802_3396, Cyan8802_2882, Cyan8802_0705

Subsystem: Aminoacyl-tRNA biosynthesis